SKIC2 (superkiller viralicidic activity 2-like (S. cerevisiae))
Signalling relations curated in SPIKE. Organism: Homo sapiens.

- Interacts with: EXOSC10 (Y2H) [PMID 15231747, 17145710]; CDK11A (Y2H) [PMID 15231747, 17145710]; EXOSC4 (IP) [PMID 15231747, 16189514]; WDR1 (IP) [PMID 15231747, 16189514]; SNRPB (Y2H) [PMID 15231747, 17145710]